hepta-methyl triacontanoic acid (C30:0, plus 7 methyl branches) (cpd15961) in ModelSEED biochemistry

formula C37H73O2, charge -1, mass 549.0

BiGG hpmtria

Formed in:
- 2 NADPH + 3 H+ + D-methylmalonyl-CoA + hexa-methyl octacosanoate <=> H2O + 2 NADP + CoA + CO2 + hepta-methyl triacontanoic acid (C30:0, plus 7 methyl branches) (rxn10746)
Consumed in:
- 4 H+ + Palmitate + TRHL + hepta-methyl triacontanoic acid (C30:0, plus 7 methyl branches) + 2 octa-methyl tetracontatricosanoic acid (C34:0, 8 methyl-branched carbons) <=> 4 H2O + tetra-acyl trehalose (rxn10674)
- 2 NADPH + 3 H+ + D-methylmalonyl-CoA + hepta-methyl triacontanoic acid (C30:0, plus 7 methyl branches) <=> H2O + 2 NADP + CoA + CO2 + octa-methyl dotriacontanoic acid (C32:0 with 7 methyl branches) (rxn10728)
- 4 H+ + Palmitate + hepta-methyl triacontanoic acid (C30:0, plus 7 methyl branches) + 2 octa-methyl tetracontatricosanoic acid (C34:0, 8 methyl-branched carbons) + trehalose 2 sulfate <=> 4 H2O + sulfonated tetra-acyl trehalose (rxn10742)